Biosynthetic pathways of antiviral natural products discussed in this review
A roadmap to engineering antiviral natural products synthesis in microbes. Jingbo Ma, et al. Curr Opin Biotechnol. 2020 Dec;66:140-149. PMC7419324, Figure 3

Overview of biosynthetic pathways of antiviral natural products discussed in this review. (a) Production of aromatic compounds including flavonoids (magenta), phenol derivatives (indigo), and others (purple). Note, DNJ is not aromatics but belongs to the piperidine alkaloid family. (b) Production of terpenoids (green). MEP pathway is used by bacterial hosts, whereas MVA pathway is used by eukaryotes. (c) Production of the antibiotic ivermectin B1a (grey). (d) Production of the polyketide-terpenoid mycophenolic acid (orange). Abbreviations: ANTA, anthranilate; CHA, chorismate; DAHP, 3-deoxy-d-arabinoheptulosonate 7-phosphate; DHMP, 3,5-dihydroxy-6-methylphthalide; DMAPP, dimethylallyl diphosphate; DMMPA, demethylmycophenolic acid; E4P, erythrose 4-phosphate; F6P, fructose 6-phosphate; FDHMP, 4-farnesyl-3,5-dihydroxy-6-methylphthalide; FPP, farnesyl diphosphate; G3P, glucose 3-phosphate; GGPP, geranylgeranyl pyrophosphate; GPP, geranyl pyrophosphate; HPP, 4-hydroxyphenylpyruvare; IPP, isopentenyl diphosphate; l-Phe, l-phenylalanine; l-Trp, l-tryptophan; l-Tyr, l-tyrosine; MEP, 2-C-methylerythritol-4-phosphate; MVA, mevalonate; 5-MOA, 5-methylorsellinic acid; PEP, phosphoenolpyruvate; PPA, prephenate; PPP, pentose phosphate pathway; PPY, phenylpyruvate; SAM, S-adenosyl-l-methionine.
